Pathway: L-methionine biosynthesis via salvage pathway
Organism: Koribacter versatilis (strain Ellin345)

Class: Amino-acid biosynthesis

Sub-pathway: S-methyl-5-thio-alpha-D-ribose 1-phosphate from S-methyl-5'-thioadenosine (phosphorylase route)
Step 1 of 1: S-methyl-5'-thioadenosine phosphorylase, gene mtnP (Acid345_2626), UniProt Q1INC3, EC 2.4.2.28
  S-methyl-5'-thioadenosine + phosphate = 5-(methylsulfanyl)-alpha-D-ribose 1-phosphate + adenine [RHEA:11852]
  Evidence for the pathway: by sequence model

Sub-pathway: L-methionine from S-methyl-5-thio-alpha-D-ribose 1-phosphate
Step 1 of 6: Methylthioribose-1-phosphate isomerase, gene mtnA (Acid345_1175), UniProt Q1ISH2, EC 5.3.1.23
  5-(methylsulfanyl)-alpha-D-ribose 1-phosphate = 5-(methylsulfanyl)-D-ribulose 1-phosphate [RHEA:19989]
  Function: Catalyzes the interconversion of methylthioribose-1-phosphate (MTR-1-P) into methylthioribulose-1-phosphate (MTRu-1-P).
  Evidence for the pathway: by sequence model
